Polyketide reductases in defense‐related parasorboside biosynthesis in Gerbera hybrida share processing strategies with microbial polyketide synthase systems
Polyketide reductases in defense‐related parasorboside biosynthesis in Gerbera hybrida share processing strategies with microbial polyketide synthase systems. Lingping Zhu, et al. New Phytol. 2022 Oct;236(1):296-308. PMC9541798, F1

Postulated biosynthetic pathway to gerberin and parasorboside. Unknown enzymes are in red. Conversion of TAA‐CoA to TAL is probably nonenzymatic. CoA, coenzyme A; G2PS1, gerbera 2‐pyrone synthase 1; GA, gerberin aglycone; GT, glucosyl transferase; PKR, polyketide reductase; TAA, triacetic acid; TAL, triacetolactone; PA, parasorboside aglycone.
